Polypeptide chain elongation in Acholeplasma laidlawii (strain PG-8A)

Class: Protein biosynthesis

Member: Elongation factor P, gene efp (ACL_0878), UniProt A9NGL1
  Location: Cytoplasm
  Function: Involved in peptide bond synthesis. Stimulates efficient translation and peptide-bond synthesis on native or reconstituted 70S ribosomes in vitro. Probably functions indirectly by altering the affinity of the ribosome for aminoacyl-tRNA, thus increasing their reactivity as acceptors for peptidyl transferase.
  Evidence for the pathway: by sequence model
